A lipid-related gene of Homo sapiens (LIPID MAPS Proteome Database).

EC Number: 2.4.1.142
Summary: The enzyme encoded by this gene catalyzes the first mannosylation step in the biosynthesis of lipid-linked oligosaccharides. This gene is mutated in congenital disorder of glycosylation type Ik. [provided by RefSeq, Dec 2008]
Catalytic Activity: GDP-mannose + chitobiosyldiphosphodolichol = GDP + beta-1,4-D-mannosylchitobiosyldiphosphodolichol.
Disease: Congenital disorder of glycosylation 1K (CDG1K) [MIM
Function: Participates in the formation of the lipid-linked precursor oligosaccharide for N-glycosylation. Involved in assembling the dolichol-pyrophosphate-GlcNAc(2)-Man(5) intermediate on the cytoplasmic surface of the ER.
Pathway: Protein modification; protein glycosylation.
Similarity: Belongs to the glycosyltransferase group 1 family. Glycosyltransferase 33 subfamily.
Subcellular Location: Endoplasmic reticulum membrane {ECO
KEGG pathways: Metabolic pathways; N-Glycan biosynthesis
GO function: chitobiosyldiphosphodolichol beta-mannosyltransferase activity (IEA); mannosyltransferase activity (TAS)
GO process: cellular protein metabolic process (TAS); dolichol-linked oligosaccharide biosynthetic process (TAS); lipopolysaccharide biosynthetic process (TAS); mannosylation (TAS); post-translational protein modification (TAS); protein N-linked glycosylation via asparagine (TAS); protein glycosylation (TAS)
GO component: endoplasmic reticulum (TAS); endoplasmic reticulum membrane (TAS); integral component of membrane (IEA); membrane (IDA)
Domains: Asparagine-linked glycosylation protein 1-like

Together, these records describe ALG1, ALG1, chitobiosyldiphosphodolichol beta-mannosyltransferase (Homo sapiens).